Relations of Homo sapiens RPL11P3 in Comparative Toxicogenomics Database, through Pathway Commons

RPL11P3 is affected by sodium arsenite [PMID 34032870].